Transport systems of one family in the Transporter Classification Database (Putative transport proteins).

Uncharacterized protein, possibly a phosphatidate cytidylyl transferase, of 241 aas and 7 TMSs in a 2 + 2 + 3 TMS arrangement.
  Example: UP of Candidatus Prometheoarchaeum syntrophicum
  Protein: WP_147664736 - WP_147664736.1 hypothetical protein - Candidatus Prometheoarchaeum syntrophicum - 7 TMS

Uncharacterized protein of 8 TMSs in an apparent 1 + 4 + 3 TMS arrangement. Possibly it has a 4 TMS repeatsss and then would have a 1 + 3 + 1 + 3 TMS arrangement.
  Example: UP of Chloroflexi bacterium (marine sediment metagenome)
  Protein: HAL61136.1 - TPA: phosphatidate cytidylyltransferase - Chloroflexi bacterium - 8 TMS

Phosphatidate cytidylyltransferase of 233 aas and 7 TMSs in a 1 + 1 + 2 + 3 TMS arrangement.
  Example: PCT of Calothrix parasitica
  Protein: BAY87078.1 - Length: - Calothrix parasitica

Cytidylyltransferase family protein of 227 aas and 5 or 6 TMSs in a 1 or 2 + 2 + 2 TMS arrangement.
  Example: CT protein of Spirochaetes bacterium ADurb.Bin110 (anaerobic digester metagenome)
  Protein: OQB95506.1 - Cytidylyltransferase family protein - Spirochaetes bacterium ADurb.Bin110 - 5 TMS

Phytol kinase of 241 aas and 8 TMSs in a 1 + 2 + 2 + 3 TMS arrangement.
  Example: Phytol kinase of Trifolium pratense
  Protein: PNY01650.1 - phytol kinase - Trifolium pratense - 8 TMS

Uncharacterized protein of 580 aas and 15 TMSs in a 3 + 4 + 3 + 5 TMS arrangement.
  Example: UP of Diutina rugosa
  Protein: XP_034013030.1 - Length: - Diutina rugosa

The entry described above is The Uncharacterized Ubiquitous Protein-16 (UUP1) Family (TC 9.B.405).